Regulon: STB6 regulon
Species: Saccharomyces cerevisiae S288c
Database: YEASTRACT+
Systematic name: YKL072W
Product: Stb6p
Targets: 91 genes: 0 with DNA binding evidence, 91 with expression evidence, 0 with both
Sign: positive means that the factor raises the gene's expression

Microarray analysis - WT vs TF Deletion (indirect evidence; Reimand 2010, PMID 20385592). Strain BY4741; S288C; R1158. Condition: Standard YPD conditions Dataset ewxtracted from The Longhorn Array Database (LAD). Transcription factor gene deletion. Genes negatively regulated (34):
PHO5, RXT2, PHO89, BIK1, PHM6, YDR544C, YEL074W, AAD16, SAP155, ZRT1, YGL230C, VPS45, OLE1, DAM1, SPL2, RIX1, PHO12, VTH2, HAL5, RQT4, PRP16, RIX7, VIP1, RCH1, IZH4,
IZH2, YOR333C, VTC3, IRC15, RRP12, PHO11, ECM2, LOH1, YFL013W-A

Microarray analysis - WT vs TF Deletion (indirect evidence; Reimand 2010, PMID 20385592). Strain BY4741; S288C; R1158. Condition: Standard YPD conditions Dataset ewxtracted from The Longhorn Array Database (LAD). Transcription factor gene deletion. Genes positively regulated (57):
OPY1, GPX2, RDI1, YFH1, GET3, BMH2, YDR209C, PYC1, YGR137W, YGR219W, ARG4, AYR1, BAT2, MRP8, STB6, YNK1, CAP1, MET14, ICT1, YLR101C, CPR6, YLR217W, YLR269C, YLR294C, MIX17,
ADD37, DSK2, PRE5, RFA2, MRPS18, TOS6, PCL1, HCH1, NNR1, YNL198C, SIS1, MRPL50, ARC35, GRE2, YOL150C, STI1, AKR2, LPL1, CDC21, HIS3, MUM3, MBF1, SNX3, SCP1, YOR376W,
PHR1, HSP82, RMI1, SWI1, TIP41, YBR062C, UBC4
